ARHGDIA (Homo sapiens): relations recorded in Comparative Toxicogenomics Database
Gene-to-gene relations here were derived automatically, often by joining two papers through a shared chemical. They need not mean that one gene acts on the other.

ARHGDIA changes the state of PTK2 [PMID 17264767].
ARHGDIA has its expression controlled by FGF2 [PMID 37664457].
ARHGDIA is affected by (S)-naringenin [PMID 27838343]; (Z)-3-butylidenephthalide [PMID 23770345]; 17beta-estradiol [PMID 15159206, 15757668]; 2,2',4,4'-Tetrabromodiphenyl ether [PMID 31675489]; 4-hydroxynon-2-enal [PMID 12419474]; Delta(9)-tetrahydrocannabinol [PMID 18163980]; Enterolactone [PMID 19167446]; FR900359 [PMID 37730182]; L-methionine [PMID 22138271]; Manganese [PMID 17175027]; Nonylphenol [PMID 15159206]; Resveratrol [PMID 25667456]; Selenium [PMID 19244175]; Vitamin E [PMID 19244175]; all-trans-retinoic acid [PMID 23724009]; ampicillin [PMID 21632981]; arachidonic acid [PMID 16704987]; bathocuproine disulfonic acid [PMID 15477007]; beauvericin [PMID 29203277]; benzo[a]pyrene [PMID 20106945, 22138271, 27901495]; bis(2-ethylhexyl) phthalate [PMID 31163220]; bisphenol A [PMID 21786754, 30903817, 34186270, 37567409]; bortezomib [PMID 20977926]; cadmium atom [PMID 16440303, 24376830]; cadmium dichloride [PMID 12760830, 16440303, 24527689, 26220685].
ARHGDIA is affected by caffeine [PMID 35688186]; cisplatin [PMID 27392435, 27594783]; coumestrol [PMID 19167446]; daidzein [PMID 15757668]; decabromodiphenyl ether [PMID 31675489]; desferrioxamine B [PMID 19515424]; dicrotophos [PMID 28302478]; diethylstilbestrol [PMID 15159206, 15766595]; dioxygen [PMID 17175027]; doxorubicin [PMID 29803840]; estriol [PMID 15159206]; estrone [PMID 15159206]; ethyl methanesulfonate [PMID 23649840]; ferric ammonium citrate [PMID 19515424]; genistein [PMID 15159206, 15757668]; glycitein [PMID 15757668]; hydrogen peroxide [PMID 12419474]; hydroquinone [PMID 17181942]; ivermectin [PMID 32959892]; lead(0) [PMID 19921347]; manganese(II) chloride [PMID 17175027]; nickel atom [PMID 24768652, 25583101]; oxaliplatin [PMID 17762391]; ozone [PMID 35430440]; paracetamol [PMID 22230336, 29067470, 29246445].
ARHGDIA is affected by paraoxon [PMID 20931991]; progesterone [PMID 18070364]; pyrrolidine dithiocarbamate [PMID 15477007]; retinoid [PMID 28886987]; ribonucleotide; sodium arsenite [PMID 12760830, 28595984, 29361514, 34032870]; sunitinib [PMID 31533062]; tert-butyl hydroperoxide [PMID 12419474]; triacsin C [PMID 16704987]; tunicamycin [PMID 29453283]; valproic acid [PMID 23179753, 25979313]; zoledronic acid [PMID 28871336].